One subsystem of iIS312_Amastigote, a genome-scale metabolic model of Trypanosoma cruzi Dm28c: 14 reactions.

1. Cytoplasm2glycosome,dhap,glyc3p
   Dihydroxyacetone phosphate [peroxisome/glyoxysome] + Glycerol 3-phosphate [cytosol] <-> Dihydroxyacetone phosphate [cytosol] + Glycerol 3-phosphate [peroxisome/glyoxysome]

2. Cytoplasm2glycosome,pep
   Phosphoenolpyruvate [cytosol] <-> Phosphoenolpyruvate [peroxisome/glyoxysome]

3. 3-Phospho-D-glycerate transport, glycosome to cytosol
   3-Phospho-D-glycerate [peroxisome/glyoxysome] -> 3-Phospho-D-glycerate [cytosol]

4. Pyruvate transport out of peroxisome into the cytosol
   Pyruvate [peroxisome/glyoxysome] -> Pyruvate [cytosol]

5. H2O transport  peroxisomal
   H2O [cytosol] <-> H2O [peroxisome/glyoxysome]

6. Succinate transporter, peroxisome
   Succinate [peroxisome/glyoxysome] -> Succinate [cytosol]

7. Phosphate transporter, peroxisome
   Phosphate [cytosol] <-> Phosphate [peroxisome/glyoxysome]

8. H transporter, peroxisome
   H+ [cytosol] <-> H+ [peroxisome/glyoxysome]

9. Cytoplasm2glycosome,glyc
   Glycerol [cytosol] <-> Glycerol [peroxisome/glyoxysome]

10. Cytoplasm2glycosome,glucose
   B DASH D DASH glucose c [cytosol] <-> B DASH D DASH glucose c [peroxisome/glyoxysome]

11. Cytoplasm2glycosome,13dpg
   3-Phospho-D-glyceroyl phosphate [peroxisome/glyoxysome] -> 3-Phospho-D-glyceroyl phosphate [cytosol]

12. Transport reaction for malate
   L-Malate [peroxisome/glyoxysome] <-> L-Malate [cytosol]

13. Cytoplasm2glycosome,glucose
   A DASH D DASH glucose c [cytosol] <-> A DASH D DASH glucose c [peroxisome/glyoxysome]

14. CO2 peroxisomal transport
   CO2 [cytosol] <-> CO2 [peroxisome/glyoxysome]

Subsystem: Transport, Glycosomal